Type: protein
Organism: Homo sapiens

Targets:
[this protein] up-regulates Synaptic_vesicle_recycling (phenotype) (indirect). PMID 33769286
[this protein] up-regulates the quantity of VAMP2 by binding. PMID 17331077, PMID 26903854

Regulator: SYP
Identifier: P08247
Protein name: Synaptophysin